Organism: Homo sapiens
Source: DisGeNet, disease

Members (3):
1. GATA4, GATA6, GJA1

Category: Atrioventricular Septal Defect